LPS O-antigen biosynthesis in Vibrio cholerae

Class: Bacterial outer membrane biogenesis

Member: UDP-glucose 4-epimerase, gene galE, UniProt Q56623, EC 5.1.3.2
  UDP-alpha-D-glucose = UDP-alpha-D-galactose [RHEA:22168]
  Cofactors: NAD(+)
Member: GDP-perosamine synthase, gene rfbE, UniProt Q06953, EC 2.6.1.102
  GDP-alpha-D-perosamine + 2-oxoglutarate = GDP-4-dehydro-alpha-D-rhamnose + L-glutamate [RHEA:36779] PMID:11479276
  Cofactors: pyridoxal 5'-phosphate
  Function: Catalyzes the synthesis of GDP-perosamine from GDP-4-keto-6-deoxy-D-mannose and L-glutamate. Also shows weak activity with L-glutamine.
  Evidence for the pathway: curator inference (PMID:8529891)
